Equation: 3-hydroxy-1H-quinolin-4-one + O2 = N-formylanthranilate + CO + H(+)
Left side:
- 3-hydroxy-1H-quinolin-4-one [3-hydroxyquinolin-4(1H)-one]: CHEBI:16569; formula C9H7NO2, charge 0; SMILES O=c1c(O)c[nH]c2ccccc12
- O2 [dioxygen]: CHEBI:15379; formula O2, charge 0; SMILES O=O
Right side:
- N-formylanthranilate: CHEBI:18410; formula C8H6NO3, charge -1; SMILES O=CNc1ccccc1C(=O)[O-]
- CO [carbon monoxide]: CHEBI:17245; formula CO, charge 0; SMILES [C-]#[O+]
- H(+) [hydron]: CHEBI:15378; formula H, charge 1; SMILES [H+]
Reaction SMILES (left to right): O=C1C(O)=CN/C2=C\C=C/C=C\12.O=O>>O=CNC1=C(C(=O)[O-])C=CC=C1.[C-]#[O+].[H+]
Status: approved, chemically balanced.

Enzymes curated in Swiss-Prot (1 proteins, 1 organisms):
- Pseudomonas putida (Arthrobacter siderocapsulatus): qdo (O33472; experimental; PMID:10350631, PMID:10482514, PMID:1515060, PMID:20080731)

Literature: PMID:20080731, PMID:8856057, PMID:10482514, PMID:10350631, PMID:1515060

Enzyme classification: EC 1.13.11.47, 3-hydroxy-4-oxoquinoline 2,4-dioxygenase
Gene Ontology function: GO:0047078 3-hydroxy-4-oxoquinoline 2,4-dioxygenase activity
Cross-references: MetaCyc 1.13.11.47-RXN; KEGG R05719
Rhea entry RHEA:17949.
